Subunit: ZNF24
Organism: Homo sapiens

Complexes listed under this subunit:
- ZNF24 x2 [PDB; PDB:3lhr]